Pathway figure: Topography and signaling pathways triggered by selectin ligands in neutrophils
Paper: Leukocyte ligands for endothelial selectins: specialized glycoconjugates that mediate rolling and signaling under flow. Alexander Zarbock, et al. Blood. 2011 Dec 22;118(26):6743-6751. PMC3245201, F1
Candidate Homo sapiens genes, from OCR of the figure and alias matching: CD44, HCK, FGR, LYN, SYK, BTK, PLCG2
Candidate Mus musculus genes, from OCR of the figure and alias matching: Cd44, Fcr, Hck, Fgr, Lyn, Syk, Btk, Plcg2

Caption: Topography and signaling pathways triggered by selectin ligands in neutrophils. (A) Topography of selectin ligands on neutrophils. Based on biochemical and electron microscopic evidence, PSGL-1 is thought to be concentrated in lipid rafts on the tips of microvilli. Electron microscopy places (some of) ESL-1 on microvilli, but not necessarily the tips, whereas CD44 is concentrated in the valleys between microvilli. LFA-1 and Mac-1 are thought to be mostly on the cell body. (B) Signaling pathways of selectin ligands in neutrophils. Engagement of PSGL-1 by P-selectin or E-selectin or engagement of CD44 by E-selectin induces activation of the SFKs Fgr, Hck, and Lyn., The activated SFKs phosphorylate the ITAM domains of DAP-12 and FcRγ, enabling them to recruit spleen tyrosine kinase Syk. Knocking out Fgr or knocking out both Hck and Lyn blocks this signaling pathway., Direct physical association between PSGL-1, CD44, and the SFKs has not been demonstrated. Syk activity is needed to activate Bruton tyrosine kinase (Btk), which leads to phospholipase C-γ2 (PLCγ2) activation, providing diacylglycerol (DAG) for the activation of CalDAG-GEFI, an exchange factor for the small G protein Rap-1. Rap-1 drives LFA-1 extension through other signaling intermediates (not shown). Engagement of ESL-1 by E-selectin has been shown to activate Mac-1, but the signaling pathway is unknown.
